Reaction: Chondroitin-sulfate-disaccharides (MNXM16695) = Chondroitin-sulfates (MNXM736615) + H2O (WATER)
Not balanced or not checked.

The same reaction in each source database:
- ModelSEED: H2O + Chondroitin-sulfates = Chondroitin-sulfate-disaccharides

Names: RXN-11620.c; RXN-11620.l; RXN-11620.n; hyaluronoglucosaminidase
EC numbers: 3.2.1.35 (hyaluronoglucosaminidase)
Source identifiers: ModelSEED rxn21996, ModelSEED rxn21997, ModelSEED rxn38347
MetaNetX MNXR176107
